Kinetic measurements of one enzymatic reaction
Streptococcus pyogenes: streptopain (EC 3.4.22.10), speB (P0C0J0). Source: Substrate specificity of the streptococcal cysteine protease (PMID 11553627).
  forward direction
  values for wildtype, pH 7.0: kcat/Km(2-Aminobenzoyl-TYAGT-3-nitrotyrosine) 5.5e+04 M^-1 s^-1

Reaction: 2-Aminobenzoyl-TYAGT-3-nitrotyrosine + H2O <-> 2-Aminobenzoyl-TYA + GT-3-nitrotyrosine (SABIO-RK)